Pinus elliottii pollen Drug Metabolism (SMP0128587)

Organism: Homo sapiens
Category: Metabolite Pathway / Metabolic

Compounds and other labels in the diagram:
Amino acids; Protein